# Catecholamine turnover
Class: enzyme

Members:
L-Phenylalanine hydroxylase: PAH (phenylalanine hydroxylase)
Tyrosine aminotransferase: TAT (tyrosine aminotransferase)
L-Tyrosine hydroxylase: TH (tyrosine hydroxylase)
L-Aromatic amino-acid decarboxylase: DDC (dopa decarboxylase)
Dopamine beta-hydroxylase (dopamine beta-monooxygenase): DBH (dopamine beta-hydroxylase)
Phenylethanolamine N-methyltransferase: PNMT (phenylethanolamine N-methyltransferase)
Catechol-O-methyltransferase: COMT (catechol-O-methyltransferase)
Monoamine oxidase A: MAOA (monoamine oxidase A)
Monoamine oxidase B: MAOB (monoamine oxidase B)